MNXR179898: R_Intracellular_trans_Hex_2_enoyl_CoA_transport_between_cytosol_and_peroxisome

Reaction: (2E)-hexenoyl-CoA [side 1] = (2E)-hexenoyl-CoA [side 2]
Mass and charge balanced. Transport between compartments.
Compounds:
- (2E)-hexenoyl-CoA (MNXM1104717; chebi:62077), C27H40N7O17P3S, charge -4, SMILES CCC/C=C/C(=O)SCCNC(=O)CCNC(=O)[C@H](O)C(C)(C)COP(=O)([O-])OP(=O)([O-])OC[C@H]1O[C@@H](N2C=NC3=C2N=CN=C3N)[C@H](O)[C@@H]1OP(=O)([O-])[O-]

The same reaction in each source database:
- ModelSEED rxn31580 (R_Intracellular_trans_Hex_2_enoyl_CoA_transport_between_cytosol_and_peroxisome; R_Intracellular_trans_Hex_2_enoyl_CoA_transport; R_cxTrasport_C05271): (2E)-Hexenoyl-CoA [inside] = (2E)-Hexenoyl-CoA [outside]
- ModelSEED rxn32761 (R_Intracellular_trans_Hex_2_enoyl_CoA_transport; TR_met256_c_p): (2E)-Hexenoyl-CoA [inside] = (2E)-Hexenoyl-CoA [outside]
- ModelSEED rxn32762 (R_Intracellular_trans_Hex_2_enoyl_CoA_transport; TR_met256_c_m): (2E)-Hexenoyl-CoA [inside] = (2E)-Hexenoyl-CoA [outside]
